# POMT
Type: complex
Organism: Homo sapiens
Identifier: SIGNOR-C372
Members: POMT2, POMT1

Curated causal relations that act on it:
POMT1 (Protein O-mannosyl-transferase 1) is a component of POMT (complex).
  Evidence (PMID 16698797; Homo sapiens, HEK-293 cell): Here we have shown that POMT1 forms a complex with POMT2 and the complex possesses protein O-mannosyltransferase activity. Results indicate that POMT1 and POMT2 associate physically and functionally in vivo. Mutations in the POMT1 and POMT2 genes are considered to be the cause of Walker-Warburg syndrome. Here, we have demonstrated that POMT1 and POMT2 form a functional complex in vivo using immunoprecipitating techniques. Furthermore, we showed that the mutations of POMT1 protein found in WWS patients do not prevent complex formation with POMT2 but they do abolish activity of the complex.

POMT2 (Protein O-mannosyl-transferase 2) is a component of POMT (complex).
  Evidence (PMID 16698797; Homo sapiens, HEK-293 cell): Here we have shown that POMT1 forms a complex with POMT2 and the complex possesses protein O-mannosyltransferase activity. Results indicate that POMT1 and POMT2 associate physically and functionally in vivo. Mutations in the POMT1 and POMT2 genes are considered to be the cause of Walker-Warburg syndrome. Here, we have demonstrated that POMT1 and POMT2 form a functional complex in vivo using immunoprecipitating techniques. Furthermore, we showed that the mutations of POMT1 protein found in WWS patients do not prevent complex formation with POMT2 but they do abolish activity of the complex.